C12orf76
Organism: Homo sapiens
Identifier: Q8N812
Protein name: Uncharacterized protein C12orf76

Regulation collected from pathway and interaction resources:
- FOXP3 (Forkhead box protein P3) regulates transcription of C12orf76 [HTRIdb; PMID 20554955]

Intercellular roles and location: intracellular